Organism: Photobacterium profundum (strain SS9)

Member: tRNA (guanine-N(7)-)-methyltransferase, gene trmB (PBPRA3152), UniProt Q6LML0, EC 2.1.1.33
  guanosine(46) in tRNA + S-adenosyl-L-methionine = N(7)-methylguanosine(46) in tRNA + S-adenosyl-L-homocysteine [RHEA:42708]
  Evidence for the pathway: by sequence model

Pathway: N(7)-methylguanine-tRNA biosynthesis (trna modification) in Photobacterium profundum (strain SS9).
